Equation: (indol-3-yl)acetate + UDP-alpha-D-glucose = 1-O-(indol-3-ylacetyl)-beta-D-glucose + UDP
Participants:
- (indol-3-yl)acetate [indole-3-acetate]: CHEBI:30854; formula C10H8NO2, charge -1; SMILES O=C([O-])Cc1c[nH]c2ccccc12
- UDP-alpha-D-glucose [UDP-α-D-glucose(2−)]: CHEBI:58885; formula C15H22N2O17P2, charge -2; SMILES O=c1ccn([C@@H]2O[C@H](COP(=O)([O-])OP(=O)([O-])O[C@H]3O[C@H](CO)[C@@H](O)[C@H](O)[C@H]3O)[C@@H](O)[C@H]2O)c(=O)[nH]1
- 1-O-(indol-3-ylacetyl)-beta-D-glucose [1-O-(indol-3-ylacetyl)-β-D-glucose]: CHEBI:17990; formula C16H19NO7, charge 0; SMILES O=C(Cc1c[nH]c2ccccc12)O[C@@H]1O[C@H](CO)[C@@H](O)[C@H](O)[C@H]1O
- UDP [UDP(3−)]: CHEBI:58223; formula C9H11N2O12P2, charge -3; SMILES O=c1ccn([C@@H]2O[C@H](COP(=O)([O-])OP(=O)([O-])[O-])[C@@H](O)[C@H]2O)c(=O)[nH]1
Reaction SMILES (left to right): O=C([O-])CC1=CN/C2=C\C=C/C=C\12.O=C1C=CN([C@@H]2O[C@H](COP(=O)([O-])OP(=O)([O-])O[C@H]3O[C@H](CO)[C@@H](O)[C@H](O)[C@H]3O)[C@@H](O)[C@H]2O)C(=O)N1>>O=C(C/C1=C/NC2=C1C=CC=C2)O[C@@H]1O[C@H](CO)[C@@H](O)[C@H](O)[C@H]1O.O=C1C=CN([C@@H]2O[C@H](COP(=O)([O-])OP(=O)([O-])[O-])[C@@H](O)[C@H]2O)C(=O)N1
Status: approved, chemically balanced.

Enzymes curated in Swiss-Prot (4 proteins, 3 organisms):
- Solanum lycopersicum (Tomato) (Lycopersicon esculentum): UGT75C1 (K4CWS6; experimental; PMID:28482127)
- Arabidopsis thaliana (Mouse-ear cress): UGT75B1 (Q9LR44); UGT75B2 (Q9ZVY5)
- Zea mays (Maize): IAGLU (Q41819)

Literature: PMID:6218801, PMID:11537469, PMID:11042207

Enzyme classification: EC 2.4.1.121, indole-3-acetate beta-glucosyltransferase
Gene Ontology function: GO:0047215 indole-3-acetate beta-glucosyltransferase activity
Cross-references: MetaCyc 2.4.1.121-RXN; KEGG R03094
Rhea entry RHEA:14921.
